# 4-hydroxy-3-methylbut-2-en-1-yl diphosphate synthase (flavodoxin) (gene ISPG, UniProt Q0BUK0, HMDBP12215); also called 1-hydroxy-2-methyl-2-(E)-butenyl 4-diphosphate synthase

Organism: Granulibacter bethesdensis CGDNIH1
EC: 1.17.7.3
Specific function: Converts 2C-methyl-D-erythritol 2,4-cyclodiphosphate (ME-2,4cPP) into 1-hydroxy-2-methyl-2-(E)-butenyl 4-diphosphate.
Domains: GcpE (PF04551)

## Pathways
Biosynthesis of secondary metabolites (map01110); isopentenyl diphosphate biosynthesis via DXP pathway; Terpenoid backbone biosynthesis (map00900)

## Associated metabolites
2-C-Methyl-D-erythritol

## Gene Ontology
Biological process: terpenoid biosynthetic process; isopentenyl diphosphate biosynthetic process, methylerythritol 4-phosphate pathway
Molecular function: 4 iron, 4 sulfur cluster binding; iron ion binding; 4-hydroxy-3-methylbut-2-en-1-yl diphosphate synthase activity

## References
PMID 17827295